# C5x-C8y:O5x+*-*+C8x:C2y+N1x-C8y+N4y; C5x-C8y:O5x+*-*+C8x:C2y+N1x-C8y+N5x; N1x-N4y:*-Z:C2y+C5x-C8y+C8y; N1x-N5x:*-*:C2y+C5x-C8y+C8y; N4x-N4y:*-Z:C8y+C8y-C8y+C8y
KEGG reaction class RC01270 (atom-type changes at the reaction centre, the different atoms and the matched atoms)

Substrate-product pairs:
  Heme / Biliverdin

Reactions:
  Heme + 3 [Reduced NADPH---hemoprotein reductase] + 3 Oxygen <=> Biliverdin + CO + Fe2+ + 3 [Oxidized NADPH---hemoprotein reductase] + 3 H2O (R00311)
  Heme + 6 Reduced ferredoxin + 3 Oxygen + 6 H+ <=> Biliverdin + Fe2+ + CO + 6 Oxidized ferredoxin + 3 H2O (R11579)

Pathways:
  Porphyrin metabolism (rn00860)
  Metabolic pathways (rn01100)
  Biosynthesis of secondary metabolites (rn01110)

Orthologs:
  heme oxygenase 1 [EC:1.14.14.18] (K00510)
  heme oxygenase 2 [EC:1.14.14.18] (K21418)
  heme oxygenase (biliverdin-producing, ferredoxin) [EC:1.14.15.20] (K21480)
